RAI1 (retinoic acid induced 1)
Homo sapiens, CollecTRI2

Regulator class: candidate transcription cofactor
Content: signed links from curated resources and from text mining of abstracts (ExTRI2); counts in brackets are statements of an increase or a decrease

Activated targets (7):
- BDNF (brain derived neurotrophic factor): ExTRI2 (6 up, 0 down); PMID 20663924, 34463714, 36316156, 29794985, 37956053
- BMAL1 (basic helix-loop-helix ARNT like 1): ExTRI2, SIGNOR (2 up, 0 down); PMID 22578325
- CLOCK (clock circadian regulator): ExTRI2, SIGNOR (3 up, 0 down); PMID 22578325, 28794907
- CRY1 (cryptochrome circadian regulator 1): ExTRI2, SIGNOR (2 up, 0 down); PMID 22578325
- GNRH1 (gonadotropin releasing hormone 1): ExTRI2; PMID 7565769, 8022517
- PER2 (period circadian regulator 2): ExTRI2, SIGNOR (2 up, 0 down); PMID 22578325
- PER3 (period circadian regulator 3): ExTRI2, SIGNOR (2 up, 0 down); PMID 22578325

Repressed targets (1):
- SOD1 (superoxide dismutase 1): ExTRI2; PMID 31018489

Targets with no sign in the literature, given a positive sign by the database's default rules (4):
- ZEB2 (zinc finger E-box binding homeobox 2): ExTRI2; PMID 27799067
- GLDC (glycine decarboxylase): ExTRI2; PMID 27799067
- ERBB2 (erb-b2 receptor tyrosine kinase 2): ExTRI2; PMID 29564742
- MAP2K2 (mitogen-activated protein kinase kinase 2): ExTRI2; PMID 27799067
